MNXR109414: R05238

Reaction: Cis-3-chloroacrylic-acid (MNXM46935) = cis-3-Chloroallyl aldehyde (MNXM6216) + H2O (WATER)
Not balanced or not checked.
EC numbers: 1.2.1.3 (aldehyde dehydrogenase (NAD(+)))

The same reaction in each source database:
- KEGG R05238: cis-3-Chloroallyl aldehyde + H2O <=> cis-3-Chloroacrylic acid + 2 H+
- ModelSEED rxn06890 (R05238): H2O + cis-3-Chloroallyl aldehyde = 3 H+ + cis-3-Chloroacrylic acid
